# NPR1
Organism: Homo sapiens
Protein name: Atrial natriuretic peptide receptor 1

Ligands in cell-cell communication lists:
1. NPPA (Natriuretic peptides A): listed by Baccin 2019 (via LIANA), CellCall (via LIANA), CellChatDB (via LIANA), CellChatDB v2, CellPhoneDB (via LIANA), CellPhoneDB v5, CellTalkDB, Cellinker (via LIANA), ConnectomeDB2025, EMBRACE (via LIANA), Guide to Pharmacology (via LIANA), HPMR (via LIANA), LIANA consensus, LRdb, NicheNet v1, NicheNet v2, OmniPath ligrecextra, Qiao 2014, Ramilowski 2015, connectomeDB2020, iTALK; NPR1 signalling; secreted signaling; KEGG: hsa04080; Signaling by Neuropeptide precursor; ligand-receptor; secreted ligand; literature supported; stimulation; PMID 29934640, 12547834, 29859763, 15911069, 8700153, 12488235, 1660465, 16713569
2. NPPB (Natriuretic peptides B): listed by CellCall (via LIANA), CellChatDB (via LIANA), CellChatDB v2, CellPhoneDB (via LIANA), CellTalkDB, Cellinker (via LIANA), ConnectomeDB2025, Guide to Pharmacology (via LIANA), LIANA consensus, LRdb, NicheNet v1, NicheNet v2, OmniPath ligrecextra, Qiao 2014, Ramilowski 2015, connectomeDB2020, iTALK; NPR1 signalling; secreted signaling; KEGG: hsa04080; secreted ligand; literature supported; stimulation; PMID 29934641, 8700153, 29859763, 7901875, 1309330, 39261724, 15709752, 1660465
3. NPPC (C-type natriuretic peptide): listed by CellPhoneDB (via LIANA), CellTalkDB, ConnectomeDB2025, LIANA consensus, NicheNet v1, NicheNet v2; predicted; PMID 32103204, 39261724, 7901875
4. Adenosine triphosphate: listed by MetaLinksDB; metabolite binding; score 529
5. Calcium: listed by MetaLinksDB; metabolite binding; score 492; score 529
6. Chloride ion: listed by MetaLinksDB; metabolite binding; score 811
7. Glycerol: listed by MetaLinksDB; metabolite binding; score 517
8. Nitric oxide: listed by MetaLinksDB; metabolite activation; score 977
9. Oleic acid: listed by MetaLinksDB; metabolite binding; score 517
10. PSEN1 (Presenilin-1): listed by NicheNet v1; predicted
11. SEMA3A (Semaphorin-3A): listed by NicheNet v1; predicted
12. Sulfate: listed by MetaLinksDB; metabolite binding; score 814